Heme O biosynthesis in Staphylococcus haemolyticus (strain JCSC1435)

Class: Porphyrin-containing compound metabolism

Sub-pathway: heme O from protoheme
Step 1 of 1: Protoheme IX farnesyltransferase, gene ctaB (SH1836), UniProt Q4L5D0, EC 2.5.1.141
  heme b + (2E,6E)-farnesyl diphosphate + H2O = Fe(II)-heme o + diphosphate [RHEA:28070]
  Location: Cell membrane; Multi-pass membrane protein
  Function: Converts heme B (protoheme IX) to heme O by substitution of the vinyl group on carbon 2 of heme B porphyrin ring with a hydroxyethyl farnesyl side group.
  Evidence for the pathway: by sequence model
